Organism: Homo sapiens

Regulation collected from pathway and interaction resources:
1. E2F4 (Transcription factor E2F4) regulates transcription of [this gene product] [HTRIdb; PMID 17531812]
2. FOXP3 (Forkhead box protein P3) regulates transcription of [this gene product] [HTRIdb; PMID 20554955]
3. Binding partners, no direction known: YWHAZ [HINT, SPIKE; PMID 15161933, 35271311]

Intercellular roles and location: intracellular

Target: VIRMA
Identifier: Q69YN4
Protein name: Protein virilizer homolog